# TNFalpha-NFkappa B signaling complex

Organism: Homo sapiens
Source: CORUM
Cell line: HEK293 cells
Purification: tandem affinity purification
Reference: PMID 14743216

Subunits (12):
- CHUK (component of inhibitor of nuclear factor kappa B kinase complex): Inhibitor of nuclear factor kappa-B kinase subunit alpha
- IKBKG (inhibitor of nuclear factor kappa B kinase regulatory subunit gamma): NF-kappa-B essential modulator
- KPNA3 (karyopherin subunit alpha 3): Importin subunit alpha-4
- NFKB1 (nuclear factor kappa B subunit 1): Nuclear factor NF-kappa-B p105 subunit
- NFKB2 (nuclear factor kappa B subunit 2): Nuclear factor NF-kappa-B p100 subunit
- NFKBIA (NFKB inhibitor alpha): NF-kappa-B inhibitor alpha
- NFKBIB (NFKB inhibitor beta): NF-kappa-B inhibitor beta
- NFKBIE (NFKB inhibitor epsilon): NF-kappa-B inhibitor epsilon
- REL (REL proto-oncogene, NF-kB subunit): Proto-oncogene c-Rel
- RELA (RELA proto-oncogene, NF-kB subunit): Transcription factor p65
- RELB (RELB proto-oncogene, NF-kB subunit): Transcription factor RelB
- TNIP2 (TNFAIP3 interacting protein 2): TNFAIP3-interacting protein 2

Synonyms: TNF-alpha/NF-kappa B signaling complex (CHUK, KPNA3, NFKB2, NFKBIB, REL, IKBKG, NFKB1, NFKBIE, RELB, NFKBIA, RELA, TNIP2)
Functions: cytokine activity; canonical NF-kappaB signal transduction
